L-lysine biosynthesis via AAA pathway in Yarrowia lipolytica (strain CLIB 122 / E 150) (Yeast) (Candida lipolytica)

Class: Amino-acid biosynthesis

Sub-pathway: L-alpha-aminoadipate from 2-oxoglutarate
Step 1 of 5: Homocitrate synthase, mitochondrial, gene LYS1 (YALI0F31075g), UniProt Q12726, EC 2.3.3.14
  acetyl-CoA + 2-oxoglutarate + H2O => (2R)-homocitrate + CoA + H(+) [RHEA:12929]
  Cofactors: Mg(2+), Mn(2+)
  Location: Mitochondrion
  Evidence for the pathway: by similarity
Step 3 of 5: Homoaconitase, mitochondrial, gene LYS4 (YALI0E02728g), UniProt Q6C791, EC 4.2.1.36
  (2R,3S)-homoisocitrate = cis-homoaconitate + H2O [RHEA:15485]
  Cofactors: [4Fe-4S] cluster
  Location: Mitochondrion
  Function: Catalyzes the reversible hydration of cis-homoaconitate to (2R,3S)-homoisocitrate, a step in the alpha-aminoadipate pathway for lysine biosynthesis.

Sub-pathway: L-lysine from L-alpha-aminoadipate (fungal route)
Step 3 of 3: Saccharopine dehydrogenase [NAD(+), L-lysine-forming], gene LYS5 (YALI0B15444g), UniProt P38997, EC 1.5.1.7
  L-saccharopine + NAD(+) + H2O = L-lysine + 2-oxoglutarate + NADH + H(+) [RHEA:12440]
  Function: Catalyzes the NAD(+)-dependent cleavage of saccharopine to L-lysine and 2-oxoglutarate, the final step in the alpha-aminoadipate (AAA) pathway for lysin biosynthesis.
  Evidence for the pathway: curator inference (PMID:2388625)
